1-Acyl-sn-glycero-3-phosphoglycerol octadecanoyl (cpd15323) in ModelSEED biochemistry

formula C24H48O9P, charge -1, mass 511.0

BiGG 1agpg180

Formed in:
- H2O + Phosphatidylglycerol dioctadecanoyl <=> H+ + ocdca + 1-Acyl-sn-glycero-3-phosphoglycerol octadecanoyl (rxn09163, EC 3.1.1.4)
Consumed in:
- H2O + 1-Acyl-sn-glycero-3-phosphoglycerol octadecanoyl <=> H+ + ocdca + Glycerophosphoglycerol (rxn08815, EC 3.1.1.5)